Sucla2, succinate-CoA ligase, ADP-forming, beta subunit (Rattus norvegicus)

Lipid-related gene in the LIPID MAPS Proteome Database (LMP013426). Gene ID 361071. UniProt F1LM47.

Alternate names: succinyl-CoA ligase [ADP-forming] subunit beta, mitochondrial; succinate-Coenzyme A ligase, ADP-forming, beta subunit;
Map Location: 15p11-q11
Similarity: Belongs to the succinate/malate CoA ligase beta subunit family
KEGG pathways: Carbon metabolism; Citrate cycle, second carbon oxidation, 2-oxoglutarate => oxaloacetate; Citrate cycle (TCA cycle); Citrate cycle (TCA cycle, Krebs cycle); Metabolic pathways; Propanoate metabolism
Reactome pathways: Citric acid cycle (TCA cycle); Metabolism; Pyruvate metabolism and Citric Acid (TCA) cycle; The citric acid (TCA) cycle and respiratory electron transport
GO function: ATP binding (IEA); metal ion binding (IEA); succinate-CoA ligase (ADP-forming) activity (IDA)
GO process: succinate metabolic process (IDA); succinyl-CoA metabolic process (IDA); tricarboxylic acid cycle (IDA)
GO component: extracellular vesicular exosome (IEA); mitochondrion (IDA)
Domains: ATP-citrate lyase/succinyl-CoA ligase; ATP-grasp fold; ATP-grasp fold, subdomain 1; ATP-grasp fold, subdomain 2; ATP-grasp fold, succinyl-CoA synthetase-type; Succinyl-CoA synthetase, beta subunit; Succinyl-CoA synthetase, beta subunit, conserved site; Succinyl-CoA synthetase-like